Glycolysis/Gluconeogenesis in Escherichia coli O55:H7 str. CB9615
Subsystem of iG2583_1286, a genome-scale metabolic model of Escherichia coli O55:H7 str. CB9615. It holds 22 reactions and 32 genes.

reaction | equation | compartment | EC | gene rule | PMID
Enolase | D-Glycerate 2-phosphate <=> H2O + Phosphoenolpyruvate | cytosol | 4.2.1.11 | eno [G2583_3431] | -
Pyruvate kinase | ADP + H+ + Phosphoenolpyruvate => ATP + Pyruvate | cytosol | 2.7.1.40 | pykA [G2583_2306] or pykF [G2583_2071] | -
Pyruvate dehydrogenase | Coenzyme A + Nicotinamide adenine dinucleotide + Pyruvate => Acetyl-CoA + CO2 + Nicotinamide adenine dinucleotide - reduced | cytosol | 1.8.1.4, 1.2.1.51, 1.2.4.1, 2.3.1.12 | aceE [G2583_0118] and aceF [G2583_0119] and lpd [G2583_0120] | -
Phosphoenolpyruvate synthase | ATP + H2O + Pyruvate => AMP + 2 H+ + Phosphoenolpyruvate + Phosphate | cytosol | 2.7.9.2 | pps [G2583_2099] | -
Glucose-1-phosphatase | D-Glucose 1-phosphate + H2O => D-Glucose + Phosphate | periplasm | 3.1.3.10 | agp [G2583_1236] | -
Phosphoglycerate mutase | D-Glycerate 2-phosphate <=> 3-Phospho-D-glycerate | cytosol | 5.4.2.1, 5.4.2.11, 5.4.2.12 | gpmM [G2583_4351] or ytjC [G2583_5254] or gpmA [G2583_0921] | -
Phosphoglycerate kinase | 3-Phospho-D-glycerate + ATP <=> 3-Phospho-D-glyceroyl phosphate + ADP | cytosol | 2.7.2.3 | pgk [G2583_3580] | -
Glyceraldehyde-3-phosphate dehydrogenase | Glyceraldehyde 3-phosphate + Nicotinamide adenine dinucleotide + Phosphate <=> 3-Phospho-D-glyceroyl phosphate + H+ + Nicotinamide adenine dinucleotide - reduced | cytosol | 1.2.1.12, 1.2.1.59 | gapA [G2583_2226] | -
Fructose 6-phosphate aldolase | D-Fructose 6-phosphate <=> Dihydroxyacetone + Glyceraldehyde 3-phosphate | cytosol | 4.1.2 | fsaA [G2583_1053] or fsaB [G2583_4758] | -
Fructose-bisphosphate aldolase | D-Fructose 1,6-bisphosphate <=> Dihydroxyacetone phosphate + Glyceraldehyde 3-phosphate | cytosol | 4.1.2.13 | fbaB [G2583_2629] or ydjI [G2583_2220] or fbaA [G2583_3579] | -
Triose-phosphate isomerase | Dihydroxyacetone phosphate <=> Glyceraldehyde 3-phosphate | cytosol | 5.3.1.1 | tpiA [G2583_4724] | -
Fructose-bisphosphatase | D-Fructose 1,6-bisphosphate + H2O => D-Fructose 6-phosphate + Phosphate | cytosol | 3.1.3.11 | glpX [G2583_4730] or fbp [G2583_5061] or yggF [G2583_3589] | -
Glucose-6-phosphate isomerase | D-Glucose 6-phosphate <=> D-Fructose 6-phosphate | cytosol | 5.3.1.9 | pgi [G2583_4850] | -
Phosphofructokinase | ATP + D-Fructose 6-phosphate => ADP + D-Fructose 1,6-bisphosphate + H+ | cytosol | 2.7.1.11 | pfkA [G2583_4720] or pfkB [G2583_2169] | -
Glucose-6-phosphate phosphatase | D-Glucose 6-phosphate + H2O => D-Glucose + Phosphate | cytosol | 3.1.3.9, 3.1.3.58 | ybiV [G2583_1050] | -
Hexokinase (D-glucose:ATP) | ATP + D-Glucose => ADP + D-Glucose 6-phosphate + H+ | cytosol | 2.7.1.1, 2.7.1.2 | glk [G2583_2921] | -
Glycogen phosphorylase | Glycogen + Phosphate => D-Glucose 1-phosphate | cytosol | - | malP [G2583_4114] | -
Glucose-1-phosphate adenylyltransferase | ATP + D-Glucose 1-phosphate + H+ => ADPglucose + Diphosphate | cytosol | 2.7.7.27 | glgC [G2583_4131] | -
Glycogen synthase (ADPGlc) | ADPglucose => ADP + Glycogen + H+ | cytosol | 2.4.1.21 | glgA [G2583_4130] | -
1,4-alpha-glucan branching enzyme (glycogen -> bglycogen) | Glycogen => Branching glycogen | cytosol | 2.4.1.18 | glgB [G2583_4133] | -
Glycogen phosphorylase | Branching glycogen + Phosphate => D-Glucose 1-phosphate | cytosol | 2.4.1.1 | malP [G2583_4114] | -
Glycogen debranching enzyme (bglycogen -> glycogen) | Branching glycogen => Glycogen | cytosol | 2.4.1.18 | glgX [G2583_4132] | -

Genes: eno, fsaA, fsaB, fbaB, ydjI, fbaA, glpX, fbp, yggF, agp, ybiV, gapA, malP, glgA, glgB, glgX, glgC, glk, aceE, aceF, lpd, pgi, pfkA, pfkB, pgk, gpmM, ytjC, gpmA, pps, pykA, pykF, tpiA